Organism: Pseudomonas aeruginosa PAO1
Location: Cytoplasmic
General function: aerotaxis, chemotaxis, signal transduction
Specific function: signal transducer activity

Gene Ontology:
Component: membrane; integral component of membrane
Function: signal transducer activity
Process: aerotaxis; chemotaxis; signal transduction

Protein: aerotaxis transducer Aer2 methyl-accepting chemotaxis protein (aer2, PA0176)